# junctional adhesion molecule 3
KEGG ortholog K06785
Symbol: JAM3

## Pathways
  Cell adhesion molecules (map04514)
  IgSF CAM signaling (map04517)
  Tight junction (map04530)
  Leukocyte transendothelial migration (map04670)
  Epithelial cell signaling in Helicobacter pylori infection (map05120)

## Diseases
  Hemorrhagic destruction of the brain, subependymal calcification, and cataracts (H01301)

## Functional classification
  KEGG Orthology (KO) > Brite Hierarchies > Protein families: signaling and cellular processes > Cell adhesion molecules
  Cell adhesion molecules > Immunoglobulin superfamily > CTX family

## Genes in model organisms
  Homo sapiens (human): JAM3
  Mus musculus (house mouse): Jam3
  Rattus norvegicus (rat): Jam3
  Danio rerio (zebrafish): jam3b, jam3a

## References
  Arrate MP et al. Cloning of human junctional adhesion molecule 3 (JAM3) and its identification as the JAM2 counter-receptor. J Biol Chem 276:45826-32 (2001) PMID:11590146
